MNXR150120: reaction in the MetaNetX namespace

Reaction: N,N'-dimethylurea (MNXM12327) + N-methyl urea (MNXM12405) + glyoxylate (MNXM69) = S-(+)-3,6,8-trimethylallantoin (MNXM6778)
Not balanced or not checked.
Compounds:
- N,N'-dimethylurea (MNXM12327; chebi:80472), C3H8N2O, charge 0, SMILES CNC(=O)NC
- N-methyl urea (MNXM12405; chebi:44383), C2H6N2O, charge 0, SMILES CNC(N)=O
- glyoxylate (MNXM69; chebi:36655), C2HO3, charge -1, SMILES O=CC(=O)[O-]
- S-(+)-3,6,8-trimethylallantoin (MNXM6778; metacycM:CPD-16699), C7H12N4O3, charge 0, SMILES CNC(=O)N(C)[C@@H]1NC(=O)N(C)C1=O

The same reaction in each source database:
- ModelSEED rxn07772: 3,6,8-Trimethylallantoin = Glyoxalate + Methylurea + 1,3-Dimethylurea
